Organism: Bacillus subtilis 168
Source: SubtiWiki

Genes in order:
1. yyzE (BSU_40120): unknown
2. bglA (BSU_40110): 6-phospho-beta-glucosidase)

Operon: yyzE to bglA operon
